Reaction: diketone (MNXM17299) = Ketone (MNXM736420)
Not balanced or not checked.
Compounds:
- diketone (MNXM17299; chebi:46640)
- Ketone (MNXM736420; seedM:cpd11733), CO*2, charge 0, SMILES [*]C([*])=O

The same reaction in each source database:
- ModelSEED: Ketone = Diketone

Names: R09469

Source identifiers: ModelSEED rxn16311
MetaNetX MNXR173713
